Reaction: CoA (MNXM727276) + a 2,3,4-saturated fatty acid (MNXM89698) = Saturated-Fatty-Acyl-CoA (MNXM728071) + H2O (WATER)
Not balanced or not checked.
Compounds:
- CoA (MNXM727276; chebi:57287), C21H32N7O16P3S, charge -4, SMILES CC(C)(COP(=O)([O-])OP(=O)([O-])OC[C@H]1O[C@@H](N2C=NC3=C2N=CN=C3N)[C@H](O)[C@@H]1OP(=O)([O-])[O-])[C@@H](O)C(=O)NCCC(=O)NCCS
- a 2,3,4-saturated fatty acid (MNXM89698; chebi:71627), C4H6O2*, charge -1, SMILES [*]CCCC(=O)[O-]
- Saturated-Fatty-Acyl-CoA (MNXM728071; seedM:cpd28168), C25H37N7O17P3S*, charge -4, SMILES [*]CCCC(=O)SCCNC(=O)CCNC(=O)[C@H](O)C(C)(C)COP(=O)([O-])OP(=O)([O-])OC[C@H]1O[C@@H](N2C=NC3=C(N)N=CN=C32)[C@H](O)[C@@H]1OP(=O)([O-])[O-]
- H2O (WATER; mnx:WATER), H2O, charge 0, SMILES [H]O[H]

The same reaction in each source database:
- ModelSEED: H2O + Saturated-Fatty-Acyl-CoA = CoA + H+ + CPD66-39

Names: THIOESTER-RXN.c; THIOESTER-RXN.p; THIOESTER-RXN.x; palmitoyl-CoA hydrolase
EC numbers: 3.1.2.2 (palmitoyl-CoA hydrolase)
Source identifiers: ModelSEED rxn27290, ModelSEED rxn27291, ModelSEED rxn27305
MetaNetX MNXR178014
